SOS1
Organism: Homo sapiens

Complexes listed under this subunit:
1. SOS1-ABI1-EPS8L1 complex: SOS1, ABI1, EPS8L1 [CORUM; PMID 14565974]
2. SOS1-ABI1-EPS8L2 complex: SOS1, ABI1, EPS8L2 [CORUM; PMID 14565974]
3. SOS1-ABI1-EPS8L3 complex: SOS1, ABI1, EPS8L3 [CORUM; PMID 14565974]
4. SOS1-ABI1-EPS8 complex: SOS1, EPS8, ABI1 [CORUM, SPIKE; PMID 14565974]
5. Sos1-Abi1-Eps8 complex: SOS1, SOS2, EPS8, ABI1, EPS8L2, ABI2 [Compleat; PMID 11777939]
6. PLC-gamma-1-SLP-76-SOS1-LAT complex: LAT, PLCG1, SOS1, LCP2 [CORUM, Compleat; PMID 15696170]
7. SOS1 x9 [PDB; PDB:7avt, PDB:1xd4, PDB:7avs, PDB:1q9c, PDB:7avi, PDB:6sfr, PDB:7avl, PDB:1xdv]
8. HT_SC_Cluster194: RASGRF2, SOS1, SOS2, RALGDS, RAPGEF1, RALGPS1, FBXO42, KLHDC10, RALGPS2, RGL4 [Compleat]